GBGT1 FORS allele
KEGG variant 26301v2, Homo sapiens
Type: 
Gene: GBGT1  globoside alpha-1,3-N-acetylgalactosaminyltransferase 1 (FORS blood group)

Variations
polymorphism; OmimVar: 606074

Networks
Blood group carbohydrate antigen biosynthesis (nt06035)

References
Svensson L et al. Forssman expression on human erythrocytes: biochemical and genetic evidence of a new histo-blood group system. Blood 121:1459-68 (2013) PMID:23255552
